Organism: Homo sapiens

Regulation collected from pathway and interaction resources:
- CDK1 (Cyclin-dependent kinase 1) acts on [this gene product] [PhosphoSite, iPTMnet; PMID 23990466]
- MYC (Myc proto-oncogene protein) inhibits [this gene product] [SPIKE; PMID 17093053]
- AR (Androgen receptor) regulates transcription of [this gene product] [HTRIdb; PMID 20610535]
- ESR1 (Estrogen receptor) regulates transcription of [this gene product] [ENCODE-proximal, HOCOMOCO, HTRIdb, JASPAR, PAZAR, ReMap, DoRothEA confidence B; PMID 18414489]
- FOXP3 (Forkhead box protein P3) regulates transcription of [this gene product] [HTRIdb; PMID 20554955]
- HIF1A (Hypoxia-inducible factor 1-alpha) regulates transcription of [this gene product] [PAZAR, ReMap, DoRothEA confidence B; PMID 21447827]
- ZNF263 (Zinc finger protein 263) regulates transcription of [this gene product] [ENCODE-proximal, PAZAR, ReMap, DoRothEA confidence B; PMID 19887448]
- Phosphorylation at Thr24 by CDK1 [PhosphoSite]
- Binding partners, no direction known: HIF1A [BioGRID, HINT, HPRD, InnateDB, SPIKE; PMID 23977378, 16424018, 19934318, 17145710]; IKBKG [InnateDB, Lit-BM-17; PMID 20098747]; RAB10 [HPRD, SPIKE; PMID 16169070]; SEPTIN11 [HINT, HPRD, IntAct; PMID 19145258, 33961781, 35271311, 15485874]; SEPTIN14 [HINT, Lit-BM-17; PMID 17922164, 33961781]; SEPTIN2 [HINT, HPRD, IntAct, SPIKE; PMID 19145258, 33961781, 35271311, 12388755, 16189514]; SEPTIN6 [HINT, HPRD, IntAct, SPIKE; PMID 19145258, 26871637, 33961781, 35271311, 12388755, 25416956, 16189514]; SEPTIN7 [HINT, HPRD, IntAct; PMID 19145258, 33961781, 35271311, 12388755, 15485874]; [this gene product] [BioGRID, HINT; PMID 38184752]; SH3KBP1 [ELM, Lit-BM-17; PMID 25472714]

Intercellular roles and location: intracellular

Target: SEPTIN9
Identifier: Q9UHD8
Protein name: Septin-9